Organism: Homo sapiens
Source: UniProt tissue, tissue

Members (213):
- AANAT, ABLIM1, ADAMTS14, ADAMTS17, ADCY1, AIPL1, ANK2, ANO10, ANO2, ANO6, ARL3, ARMS2, ASB10, ASMT, ATP5F1A, ATP8A2, B3GAT2, BBS1, BBS7, BCAN, BEST3, BEST4, BSG, C1orf53, CABP1, CABP2, CABP4, CABP5, CACNA1C, CACNA1F, CC2D2A, CCDC66, CDH23, CDS2, CERKL, CFAP410, CFAP418, CHRDL1, CLRN1, CNGA1, CNGA3, CNGB3, CPAMD8, CPSF1, CRB1, CRB2, CRB3, CRX, CYP4V2, DAND5
- DDX1, DGKG, DGKI, DHRS3, DRAM2, DRD4, EFNB1, ELOVL4, EYS, FADS2, FAM161A, FGF19, FKBP8, FKRP, FKTN, FLNB, FLNC, FN1, FSCN2, GABRR1, GALNT7, GJE1, GLUD2, GNAL, GPHB5, GPR143, GPR179, GUCA1A, GUCA1B, GUCA1C, GUCY2D, GUCY2F, HSD17B11, IFT43, IMPG1, IMPG2, ISL1, ISLR, JAKMIP1, KCNJ14, KIAA1549, KIF7, LAMA5, LINC00470, LINC00575, LOXL1, MAK, MLANA, MOK, MPP3
- MPP4, MSRB2, MTNR1B, MYH10, MYL5, MYO3A, MYO3B, MYO9A, MYOC, MYRF, NCALD, NEK4, NETO1, NHS, NINL, NOS1, NOS2, NPVF, NRL, NVL, NWD1, NYX, OCRL, OPA1, OPN3, OPN4, OPN5, OPTC, OSBP2, OTOGL, PALS1, PANK4, PCARE, PCDH15, PDE6D, PEX6, PIWIL4, PKD2L1, PLCB4, PLCH2, PLEKHB1, POC1B, POU4F1, POU4F3, POU6F2, PPEF1, PROM1, PRPF3, PRSS33, QRFP
- QRFPR, RB1, RCBTB1, RCVRN, RD3, RDH10, RDH12, RDH13, RDH8, REEP6, RGS9, RIMS1, RIMS2, RLBP1, RP1, RPE65, RPGR, RPGRIP1, RS1, SAG, SAMD11, SAMD7, SCAPER, SH3BGRL2, SHROOM2, SIX6OS1, SLA2, SLC1A7, SLC24A1, SLC32A1, SLC46A1, SLC4A11, SLC4A7, SLC7A5, SLC8A3, SLCO1A2, SLCO2B1, SRPX, STARD3, STRA6, STX3, TBCC, TMCO1, TMEM205, TMEM98, TTLL5, TULP1, TULP2, UACA, UNC119
- USH2A, USP45, VCAN, VPS13B, VSNL1, VSX1, WDR36, ZBED4, ZFYVE26, ZNF385A, ZNF408, ZNF513, ZNF644

Category: Retina